Regulon: MhqR regulon
Species: Bacillus cereus ATCC 14579
Database: RegPrecise 3
Biological process: 2-Methylhydroquinone and catechol resistance
Regulator family: MarR
Regulator locus tag: BC1337, BC3128
Regulog: MhqR - Bacillales
Regulator type: Transcription factor
Regulation mode: repressor
Size: 6 genes in 5 operons
Method: comparative genomics reconstruction; positions are relative to the first gene's start codon

Regulated operons:
- Aflv_1580. Site: AATCTCGAATTCGAGATA at -34 (score 6.5). Genes: Aflv_1580 (BC5037): Pirin-like protein.
- mhqR. Site: AATCTCGAATTCAAGATA at -39 (score 6.3). Genes: mhqR (BC3128): Transcriptional regulator of thiol stress resistance, MarR family.
- ywrF. Site: TATCTCAAATTTGAGATT at -154 (score 5.3). Genes: ywrF (BC5322): Flavin reductase domain protein FMN-binding.
- mhqO-mhqD. Sites: TATCTTGAAATCGAGATA at -177 (score 6.4); TATCTCGAATTCGAGATA at -118 (score 6.8). Genes: mhqO (BC3643): Lactoylglutathione lyase; mhqD (BC3642): Carboxylesterase (EC 3.1.1.1).
- azoR2. Site: AATCTTGAATTAAAGATA at -42 (score 5.7). Genes: azoR2 (BC2194): FMN-dependent NADH-azoreductase.
